Pathway: L-histidine degradation into L-glutamate
Organism: Nocardia farcinica (strain IFM 10152)

Class: Amino-acid degradation

Sub-pathway: N-formimidoyl-L-glutamate from L-histidine
Step 3 of 3: Imidazolonepropionase, gene hutI (NFA_12340), UniProt Q5Z0G2, EC 3.5.2.7
  4-imidazolone-5-propanoate + H2O = N-formimidoyl-L-glutamate [RHEA:23660]
  Cofactors: Zn(2+), Fe(3+)
  Location: Cytoplasm
  Evidence for the pathway: by sequence model

Sub-pathway: L-glutamate from N-formimidoyl-L-glutamate (hydrolase route)
Step 1 of 1: Formimidoylglutamase, gene hutG (NFA_12350), UniProt Q5Z0G1, EC 3.5.3.8
  N-formimidoyl-L-glutamate + H2O = formamide + L-glutamate [RHEA:22492]
  Cofactors: Mn(2+)
  Function: Catalyzes the conversion of N-formimidoyl-L-glutamate to L-glutamate and formamide.
  Evidence for the pathway: by sequence model
